A biochemical reaction

Equation:
beta-D-Glucoside + H2O <=> D-Glucose + ROH

Compounds:
H2O (C00001, H2O)
D-Glucose (C00031, C6H12O6)
beta-D-Glucoside (C00963, C6H11O6R)
ROH (C01335, HOR)

Pathways:
Starch and sucrose metabolism (map00500)
Metabolic pathways (map01100)

Name of this reaction: D-glucoside glucohydrolase
KEGG reaction R03527

Enzymes:
beta-glucosidase (EC 3.2.1.21)

Orthologs:
beta-glucosidase (K01188): Arabidopsis BGLU11, BGLU40, BGLU1, BGLU4, BGLU5, BGLU6, BGLU21, BGLU22, ATA27, BGLU14, BGLU33, BGLU15, BGLU28, BGLU29, BGLU17, PEN2, BGLU25, PYK10, BGLU19, AT3G47050, BGLU27, BGLU16, DIN2, BGLU7, BGLU8, BGLU3, BGLU9, BGLU10, BGLU2, BGLU31, BGLU32, BGLU24, BGLU42, BGLU12, BGLU13, BGLU41
beta-glucosidase (bglX, K05349): Arabidopsis AT3G47000, AT3G47010, AT3G47040, AT5G04885, AT5G20940, AT5G20950; E. coli bglX
beta-glucosidase (bglB, K05350): human GBA3; Arabidopsis BGLU45, BGLU46, BGLU43, BGLU44, BGLU47
